L-lysine biosynthesis via DAP pathway in Pseudomonas putida (strain ATCC 700007 / DSM 6899 / JCM 31910 / BCRC 17059 / LMG 24140 / F1)

Class: Amino-acid biosynthesis

Sub-pathway: (S)-tetrahydrodipicolinate from L-aspartate
Step 4 of 4: 4-hydroxy-tetrahydrodipicolinate reductase, gene dapB (Pput_4591), UniProt A5W9A1, EC 1.17.1.8
  (S)-2,3,4,5-tetrahydrodipicolinate + NAD(+) + H2O = (2S,4S)-4-hydroxy-2,3,4,5-tetrahydrodipicolinate + NADH + H(+) [RHEA:35323]
  (S)-2,3,4,5-tetrahydrodipicolinate + NADP(+) + H2O = (2S,4S)-4-hydroxy-2,3,4,5-tetrahydrodipicolinate + NADPH + H(+) [RHEA:35331]
  Location: Cytoplasm
  Evidence for the pathway: by sequence model

Sub-pathway: LL-2,6-diaminopimelate from (S)-tetrahydrodipicolinate (succinylase route)
Step 3 of 3: Succinyl-diaminopimelate desuccinylase, gene dapE (Pput_4199), UniProt A5W863, EC 3.5.1.18
  N-succinyl-(2S,6S)-2,6-diaminopimelate + H2O = (2S,6S)-2,6-diaminopimelate + succinate [RHEA:22608]
  Cofactors: Zn(2+), Co(2+)
  Function: Catalyzes the hydrolysis of N-succinyl-L,L-diaminopimelic acid (SDAP), forming succinate and LL-2,6-diaminopimelate (DAP), an intermediate involved in the bacterial biosynthesis of lysine and meso-diaminopimelic acid, an essential component of bacterial cell walls.
  Evidence for the pathway: by sequence model
